Protochlorophyllide (cpd01845) in ModelSEED biochemistry

formula C35H31MgN4O5, charge -1, mass 610.0; SMILES C=Cc1c(C)c2[n]3c1=CC1=NC(=Cc4c(C)c5c([n]4[Mg]3)C(=C3N=C(C=2)C(C)=C3CCC(=O)[O-])[C@@H](C(=O)OC)C5=O)C(CC)=C1C; InChIKey YJRJOQYMIYITCU-KKNVGXODSA-M

Synonyms: Protochlorophyllide a

KEGG C02880; BiGG pchlld

Formed in:
- NADP + Chlorophyllide <=> NADPH + H+ + Protochlorophyllide (rxn02716, EC 1.3.1.33)
- 2 H+ + Divinylprotochlorophyllide <=> Protochlorophyllide (rxn04158)
- NADPH + H+ + Divinylprotochlorophyllide <=> NADP + Protochlorophyllide (rxn04705, EC 1.3.1.75)
- 2 ADP + 2 Phosphate + Chlorophyllide + Oxidizedferredoxin <=> 2 H2O + 2 ATP + Protochlorophyllide + Reducedferredoxin (rxn39679)
Consumed in:
- H2O + ATP + H+ + Protochlorophyllide <=> ADP + Phosphate + Chlorophyllide (rxn04160, EC 1.18.-.-, 1.3.7.7)